iJN1463: Aromatic Compounds Degradation, Nicotinic acid pathway
Organism: Pseudomonas putida KT2440
6 reactions and 7 genes.

- Nicotinate + 0.5 O2 → 6-Hydroxynicotinate in the cytosol. Nicotinic acid 6 Hydroxylase, encoded by nicA and nicB.
- 6-Hydroxynicotinate + 2 H+ + NADH + O2 → CO2 + 2,5-Dihydroxypyridine + H2O + NAD+ in the cytosol. 6 hydroxynicotinic acid monooxygenase (EC 1.14.13.114), encoded by nicC.
- 2,5-Dihydroxypyridine + O2 → H+ + N-Formyl maleamic acid in the cytosol. 2 5 dihydroxypyridine dioxygenase (EC 1.13.11.9), encoded by nicX.
- H2O + N-Formyl maleamic acid → Formate + H+ + Maleamate in the cytosol. N Formyl maleate deformylase (EC 3.5.1.106), encoded by nicD.
- H2O + Maleamate → Maleate + Ammonium in the cytosol. Pyrazinamidase (EC 3.5.1.107), encoded by nicF.
- Maleate ⇌ Fumarate in the cytosol. Maleate cis trans isomerase (EC 5.2.1.1), encoded by nicE.

Genes: nicE, nicA, nicB, nicD, nicX, nicF, nicC